Drug: Omoconazole nitrate (JAN/USAN)
KEGG drug D01664

## Properties
Formula: C20H17Cl3N2O2. HNO3
Exact mass: 485.0312
Mol weight: 486.73

## Efficacy
Antifungal, Ergosterol biosynthesis inhibitor

## Targets
sterol 14alpha-demethylase

## Pathways of the targets
Steroid biosynthesis (ko00100)

## Interactions
Drug interaction

## Class
Antifungal
DG01883  Imidazole antifungal

## Classification
Anatomical Therapeutic Chemical (ATC) classification > D DERMATOLOGICALS > D01 ANTIFUNGALS FOR DERMATOLOGICAL USE > D01A ANTIFUNGALS FOR TOPICAL USE > D01AC Imidazole and triazole derivatives > D01AC13 Omoconazole
Anatomical Therapeutic Chemical (ATC) classification > G GENITO URINARY SYSTEM AND SEX HORMONES > G01 GYNECOLOGICAL ANTIINFECTIVES AND ANTISEPTICS > G01A ANTIINFECTIVES AND ANTISEPTICS, EXCL. COMBINATIONS WITH CORTICOSTEROIDS > G01AF Imidazole derivatives > G01AF16 Omoconazole
Drug groups > Antifungal > DG01883  Imidazole antifungal > DG00369  Omoconazole
Antimicrobials > Antifungals > Ergosterol biosynthesis inhibitor > Imidazole

## Comment
Imidazole derivative
ATC code: D01AC13 G01AF16
Chemical structure group: DG00369

## Cross-references
CAS: 83621-06-1
PubChem: 7848727
LigandBox: D01664
NIKKAJI: J712.537B
